PER2 (period circadian regulator 2)
Homo sapiens, TRRUST v2

Content: regulatory links found by sentence-based text mining and checked by hand

Repressed targets (2):
- SNAI2 (snail family transcriptional repressor 2): PMID 23836662
- TWIST1 (twist family bHLH transcription factor 1): PMID 23836662
